# Ric8a (RIC8 guanine nucleotide exchange factor A)

Organism: Rattus norvegicus
Source: PhosphoSitePlus regulatory sites

Modified sites with a known effect (5):
- S435 phosphorylation: GRPEGQYsEDEDTDT | domain Ric8 | function: activity, induced; protein stabilization; molecular association, regulation; protein conformation | protein binding: G-alpha i1 (induced) | note: G-alpha subunit guanine nucleotide exchange;  G-alpha subunit folding; Phosphorylation at S435 and T440 augment stabilization of intramolecular electrostatic interactions in RIC8A; induces GEF activity | PMID 29844055; 31155309; 31300652
- T440 phosphorylation: QYSEDEDtDTEEYRE | domain Ric8 | function: activity, induced; protein stabilization; molecular association, regulation; protein conformation | protein binding: G-alpha i1 (induced) | note: G-alpha subunit guanine nucleotide exchange;  G-alpha subunit folding; Phosphorylation at S435 and T440 augment stabilization of intramolecular electrostatic interactions in RIC8A; induces GEF activity | PMID 29844055; 31155309; 31300652
- S522 phosphorylation: ETMEGQLsSDPDSDP | function: molecular association, regulation | protein binding: G-alpha i1 (induced) | note: G-alpha subunit guanine nucleotide exchange;  G-alpha subunit folding | PMID 29844055
- S523 phosphorylation: TMEGQLSsDPDSDPD | function: molecular association, regulation | protein binding: G-alpha i1 (induced) | note: G-alpha subunit guanine nucleotide exchange;  G-alpha subunit folding | PMID 29844055
- S527 phosphorylation: QLSSDPDsDPD____ | function: molecular association, regulation | protein binding: G-alpha i1 (induced) | note: G-alpha subunit guanine nucleotide exchange;  G-alpha subunit folding | PMID 29844055

Protein type: GEF; GEF, misc.
UniProt: Q80ZG1
